Organism: Homo sapiens
Source: CORUM
Cell line: osteoblasts (hFOB 1.19)
Purification: coimmunoprecipitation
Reference: PMID 17852416

Subunits (2):
- CTNNB1 (catenin beta 1): Catenin beta-1
- ESR1 (estrogen receptor 1): Estrogen receptor

Complex: CTNNB1-ESR1 complex
Synonyms: beta-Catenin-ERalpha complex
Functions: mRNA transcription; fat cell proliferation
Drugs: Using co-immunoprecipitation experiments, it was shown that fulvestrant inhibits the formation of the CTNNB1-ESR1 complex (PMID: 17852416).
